A KEGG ortholog group

Pathways
* ABC transporters (map02010)

Functional classification
* KEGG Orthology (KO) > Brite Hierarchies > Protein families: signaling and cellular processes > Transporters
* Transporters > ABC transporters, prokaryotic type > Saccharide, polyol, and lipid transporters > Glycerol transporter

This ortholog is glycerol transport system ATP-binding protein.
KEGG ortholog K17325
Symbol: glpT

Cross-references
* COG: COG3839
* TC: 3.A.1.1.35

References
* Ding H et al. Glycerol utilization by Rhizobium leguminosarum requires an ABC transporter and affects competition for nodulation. Microbiology 158:1369-78 (2012) doi:10.1099/mic.0.057281-0
